Lipid biosynthesis proteins in Cereibacter sphaeroides
Subsystem of Imam2011_RhodobacterSphaeroides_MetabolicNetwork (BioModels MODEL1106220000), a genome-scale metabolic model of Cereibacter sphaeroides. It holds 1 reaction and 2 genes.

- ATP + Hexadecanoicacid + CoA => AMP + Diphosphate + Palmitoyl-CoA in the cytosol. long chain acyl-CoA synthetase, encoded by RSP_2279 or RSP_2255.

Genes: RSP_2279, RSP_2255